CYC8, Cyc8p (Saccharomyces cerevisiae S288c)

Lipid-related gene in the LIPID MAPS Proteome Database (LMP007097). Gene ID 852410. UniProt P14922.

Synonyms: CRT8; SSN6
KEGG pathways: Cell cycle - yeast
Reactome pathways: Chromatin modifying enzymes; Chromatin organization; HDMs demethylate histones
GO function: RNA polymerase II transcription factor binding transcription factor activity involved in negative regulation of transcription (IDA); RNA polymerase II transcription factor binding transcription factor activity involved in positive regulation of transcription (IDA); histone deacetylase binding (IDA)
GO process: chromatin remodeling (IGI); negative regulation of dipeptide transport by negative regulation of transcription from RNA polymerase II promoter (IMP); negative regulation of transcription from RNA polymerase II promoter (IMP); negative regulation of transcription from RNA polymerase II promoter during mitosis (IMP); nucleosome positioning (IDA); positive regulation of transcription from RNA polymerase II promoter (IDA); regulation of fatty acid biosynthetic process by regulation of transcription from RNA polymerase II promoter (IMP); regulation of response to DNA damage stimulus (IMP)
GO component: nucleus (IDA); transcriptional repressor complex (IDA)
Domains: Tetratricopeptide TPR1; Tetratricopeptide repeat; Tetratricopeptide repeat-containing domain; Tetratricopeptide-like helical domain